HB2 (cpd25816) in ModelSEED biochemistry

formula C26H31O5, charge -1, mass 424.0; SMILES COc1c([O-])c(C=O)c2c(c1C(C)C)C(=O)C1(C)CC=C(CCC=C(C)C)CC1C2=O; InChIKey FGQZFAWOAMMXKN-UHFFFAOYSA-M

Synonyms: heliocide B2

MetaCyc CPD-9746

Formed in:
- Myrcene + hemigossypolone-6-methyl ether <=> 3 H+ + HB2 (rxn25426)
- Myrcene + Acceptor + hemigossypolone-6-methyl ether <=> HB2 + Donor-H2 (rxn48127)